Caption: Model for disease resistance signal transduction. The dashed line leading from avr/R gene-dependent primary signal to reactive oxygen production is meant to indicate that this pathway is quantitatively much less significant than the cell death-induced reactive oxygen production. SA potentiation of cell death is represented with a symbol for a rheostat. Although pictured as being distinct, “triggering factor” could be nitric oxide, reactive oxygen, both, or something different. The SA-dependent negative feedback loop's precise target is not known. NDR1-independent pathways for SA production discussed in the text are not pictured.
Paper: The Role of NDR1 in Avirulence Gene-Directed Signaling and Control of Programmed Cell Death in Arabidopsis. Allan D. Shapiro, et al. Plant Physiol. 2001 Nov;127(3):1089-1101. PMC129278, F8
Pathway figure: Model for disease resistance signal transduction
